CEBPG: innate immunity interactions
Curated in InnateDB. Organism: Homo sapiens.

ATF4 interacts with CEBPG (physical association). two hybrid, PMID 25416956
CEBPG interacts with IL4 (physical association; IL4 dna). electrophoretic mobility shift assay, PMID 7665092
DDIT3 interacts with CEBPG (physical association). affinity chromatography technology, PMID 12618752; anti tag coimmunoprecipitation, epithelial cell, embryonic kidney cell line, PMID 12618752
ITGAX interacts with CEBPG (physical association). electrophoretic mobility supershift assay, monocyte, peripheral blood, PMID 9360988